UPK1B (Homo sapiens): relations recorded in Comparative Toxicogenomics Database
This database curates links between chemicals and genes. Its gene-to-gene pairs are inferred by rule, often only because both genes are linked to the same chemical, so the cited papers may not show a direct effect.

UPK1B has its expression controlled by TGFB1 [PMID 30165855].
UPK1B is affected by 17beta-estradiol [PMID 30165855]; CGP 52608 [PMID 28238834]; N(alpha)-methyl-L-tryptophan [PMID 31054353]; atrazine [PMID 22378314]; benzo[a]pyrene [PMID 27901495, 30157460]; bis(2-chloroethyl) sulfide [PMID 25102026]; cadmium atom [PMID 21120746]; doxorubicin [PMID 29803840]; folic acid [PMID 21867686]; silicon dioxide [PMID 25895662]; valproic acid [PMID 23179753, 28001369, 29154799].
UPK1B is in a complex with RORA.